E3 ubiquitin-protein ligase RNF146
KEGG ortholog K15700
Symbol: RNF146
EC: 2.3.2.27

[Genes in model organisms]
  Homo sapiens (human): RNF146
  Mus musculus (house mouse): Rnf146
  Drosophila melanogaster (fruit fly): Rnf146
  Caenorhabditis elegans (nematode): C26B9.6, C55A6.1, Y105E8A.14
  Rattus norvegicus (rat): Rnf146
